MNXR134525: cob(II)yrinic acid-a,c-diamide:FMN oxidoreductase

Reaction: FMNH2 (MNXM1107623) + 2 Cob(I)yrinate diamide (MNXM741369) = FMN (MNXM1364147) + 2 Cob(II)yrinate diamide (MNXM741311)
Not balanced or not checked.
Compounds:
- FMNH2 (MNXM1107623; chebi:57618), C17H21N4O9P, charge -2, SMILES CC1=C(C)C=C2C(=C1)NC1=C(NC(=O)NC1=O)N2C[C@H](O)[C@H](O)[C@H](O)COP(=O)([O-])[O-]
- Cob(I)yrinate diamide (MNXM741369; seedM:cpd03915), C45H55CoN6O12, charge -6, SMILES CC1=C2N3C(=C(CCC(=O)[O-])[C@]2(C)CC(N)=O)C=C2[N+]4=C(C(C)=C5N6[C@H]([C@H](CC(=O)[O-])[C@@]5(C)CCC(=O)[O-])[C@]5(C)[N+](=C1[C@@H](CCC(=O)[O-])[C@]5(C)CC(N)=O)[Co-3]364)[C@@H](CCC(=O)[O-])C2(C)C
- FMN (MNXM1364147; chebi:17621), C17H21N4O9P, charge 0, SMILES CC1=C(C)C=C2C(=C1)N=C1C(=O)NC(=O)N=C1N2C[C@H](O)[C@H](O)[C@H](O)COP(=O)(O)O
- Cob(II)yrinate diamide (MNXM741311; seedM:cpd03914), C45H55CoN6O12, charge -5, SMILES CC1=C2N3C(=C(CCC(=O)[O-])[C@]2(C)CC(N)=O)C=C2[N+]4=C(C(C)=C5N6[C@H]([C@H](CC(=O)[O-])[C@@]5(C)CCC(=O)[O-])[C@]5(C)[N+](=C1[C@@H](CCC(=O)[O-])[C@]5(C)CC(N)=O)[Co-2]364)[C@@H](CCC(=O)[O-])C2(C)C
EC numbers: 1.16.8.1 (Transferred entry: 2.5.1.17)

The same reaction in each source database:
- ModelSEED rxn03533 (cob(II)yrinic acid-a,c-diamide:FMN oxidoreductase): FMN + 2 H+ + 2 Cob(II)yrinate diamide = FMNH2 + 2 Cob(I)yrinate diamide
